Compound: Viguiestenin
KEGG compound C09586

[Properties]
* Formula: C21H28O7
* Exact mass: 392.1835
* Mol weight: 392.44

[Classification]
* Phytochemical compounds > Terpenoids > Sesquiterpenoids (C15) > Germacrenes

[Cross-references]
* CAS: 54153-71-8
* PubChem: 11777
* KNApSAcK: C00003391
* NIKKAJI: J185.479H
